CRL4-CRBN E3 ubiquitin ligase complex, CUL4B variant
Organism: Homo sapiens
Complex Portal accession: CPX-2762
Also called: CRL4(CRBN); Cul4-Rbx1-DDB1-Cereblon E3 ubiquitin ligase complex
Assembly: Heterotetramer

E3 ubiquitin ligase which catalyzes the transfer of ubiquitin from an E2 enzyme to a substrate bound to a substrate receptor CRBN. The complex is active in a wide range of biological functions, including ion channel regulation, cancer development and biological regulation, immune regulation, energy metabolism regulation through the ubiquitination and subsequent proteasomal degradation of a range of target proteins. Target of thalidomide, lenalidomide and pomalidomide, therapeutically important drugs for multiple myeloma and other B-cell malignancies.

Properties: The cullin protein (CUL4A/B) acts as an assembly factor that provides a scaffold for assembly of a RING box-domain protein (RBX1), the adaptor protein (DDB1) and a substrate receptor known as a DCAFs (DDB1 and Cullin4-Associated Factor) recruited by DDB1 which in turn recognize specific substrate proteins for ubiquitination. DDB1 uses one of its three beta-propeller domains to anchor to the N-terminal region of CUL4 whilst the other two form an interwoven double-propeller U-shaped fold which provide a binding surface for DCAF proteins.

Gene Ontology: ubiquitin binding (GO:0043130); ubiquitin protein ligase activity (GO:0061630); Cul4B-RING E3 ubiquitin ligase complex (GO:0031465)

Components:
- RBX1 (E3 ubiquitin-protein ligase RBX1, UniProt P62877), 1 copy
- CUL4B (Cullin-4B, UniProt Q13620), 1 copy
- DDB1 (DNA damage-binding protein 1, UniProt Q16531), 1 copy
- CRBN (Protein cereblon, UniProt Q96SW2), 1 copy

EC: 2.3.2.27
Evidence: biological system reconstruction evidence based on inference from background scientific knowledge used in manual assertion (ECO:0005547)
References: PMID 25108355, PMID 34553266